Pathway figure: Ligand bias prevents class equality among beta-blockers
Paper: Ligand bias prevents class equality among beta-blockers. Vaidehi J Thanawala, et al. Curr Opin Pharmacol. ;0:50-57. PMC4065631, F2
Automatic matches of the figure's words to Homo sapiens gene names (unchecked): AR, ARG1, ARG2

Caption: Receptors can exist in three different conformations based on the three-state model of receptor activation, inactive (R), two active states (R* and R**). R* and R** can activate two different downstream cellular responses based on the second messenger systems they activate. For our purposes, let R* activate cellular response-1 or G protein-mediated signaling pathway via G1 second messenger and R** activate cellular response-2 or arrestin-mediated signaling pathway via G2 second messenger. R* can activate cellular response-1 constitutively as was discussed in the two-- receptor theory model (left lateral arm of schematic). Theoretically, R** can also activate cellular response-2 (arrestin-mediated pathway) constitutively (right lateral arm of schematic), however, this has not been shown experimentally and hence denoted with ‘?’. As discussed in the two-state model of receptor activation, ligand ‘A’ can bind to R* to form AR* and activate cellular response-1 via binding to G1 (left descending arm of schematic). ‘A’ can also bind to the other active conformation R** and form AR** that can activate cellular response-2 via binding to G2 (right descending arm of schematic). Biased ligands will have different affinities for R* and R** and will result in differences in the responses observed.Note: This schematic is only a representation of the intact system in the three-state model of receptor activation. The three-state model has two modes of operation, the first where all equilibria are interconnected (intact) and the second where they are disconnected (isolated), and to explain the experimental data we needed to use the isolated model. Also, the equilibria change based on the ligands added to the system. Therefore, the schematic is not an accurate representation of the dynamic nature of the equilibria between the different states of the receptors and their binary or ternary complexes. Also, there is no experimental evidence of the existence of a direct equilibrium between R* and R** and is therefore excluded from this schematic.
